Relations of Homo sapiens NR5A2 in PhosphoSitePlus, through Pathway Commons

NR5A2 has its phosphorylation controlled by PRKACA [PMID 16109788, 37285077].